KRTCAP2 (keratinocyte associated protein 2)
Signalling relations curated in SPIKE. Organism: Homo sapiens.

Interacts with: TSC22D1 (Y2H) [PMID 17145710, 17353931]; VHL (Y2H) [PMID 17145710]; RAB5IF (Y2H) [PMID 17145710, 17353931]